MNXR157905: Glycerophosphodiester phosphodiesterase (Glycerophosphoglycerol)

Reaction: sn-glycero-3-phospho-(1'-rac-glycerol) [side 1] + H2O [side 2] = H(+) [side 2] + sn-glycerol 3-phosphate [side 2] + glycerol [side 2]
Mass and charge balanced. Transport between compartments.
Compounds:
- sn-glycero-3-phospho-(1'-rac-glycerol) (MNXM1106891; chebi:84515), C6H14O8P, charge -1, SMILES O=P([O-])(OCC(O)CO)OC[C@H](O)CO
- H2O (WATER; mnx:WATER), H2O, charge 0, SMILES [H]O[H]
- H(+) (MNXM1; mnx:PROTON), H, charge 1, SMILES [H+]
- sn-glycerol 3-phosphate (MNXM66; chebi:57597), C3H7O6P, charge -2, SMILES O=P([O-])([O-])OC[C@H](O)CO
- glycerol (MNXM89612; chebi:17754), C3H8O3, charge 0, SMILES OCC(O)CO

The same reaction in each source database:
- BiGG GPDDA4_1 (Glycerophosphodiester phosphodiesterase (Glycerophosphoglycerol)): Glycerol [cytosol] + Glycerol 3-phosphate [cytosol] + H+ [cytosol] = H2O H2O [cytosol] + Glycerophosphoglycerol [extracellular]
